Pathway: glycerophospholipid metabolism
Organism: Wolbachia pipientis subsp. Culex pipiens (strain wPip)

Class: Membrane lipid metabolism

Member: Glycerol-3-phosphate dehydrogenase [NAD(P)+], gene gpsA (WP0584), UniProt B3CLC5, EC 1.1.1.94
  dihydroxyacetone phosphate + NADH + H(+) => sn-glycerol 3-phosphate + NAD(+) [RHEA:11092]
  dihydroxyacetone phosphate + NADPH + H(+) => sn-glycerol 3-phosphate + NADP(+) [RHEA:11096]
  Location: Cytoplasm
  Evidence for the pathway: by sequence model
